Negative regulation of the Wnt–Beta-catenin pathway by the transcriptional repressor HBP1
Negative regulation of the Wnt–β-catenin pathway by the transcriptional repressor HBP1. Ellen M. Sampson, et al. EMBO J. 2001 Aug 15;20(16):4500-4511. PMC125566

Fig. 1. HBP1 inhibits Wnt–β-catenin-activated gene expression. (A) Schematic diagram of Wnt signaling (adapted from ; ). The asterisks mark Wnt pathway components with known mutation in cancer. (B) HBP1 inhibits Wnt1-activated gene expression. HEK293T cells were transfected with 1 µg of TOPFLASH, 2 µg of RSV–β-Gal, 5 µg of Wnt1, and 6 or 12 µg of pEFBOS-HBP1. One microgram of FOPFLASH with and without 5 µg of Wnt1 was also transfected as a negative control. TOPFLASH contains three LEF/TCF sites followed by the minimal TATA and luciferase. FOPFLASH contains three mutated LEF/TCF sites followed by the minimal TATA and luciferase. Cells were harvested 48 h after transfection, and luciferase and β-Gal activity were measured. The results are normalized for transfection efficiency and are expressed as a relative ratio of luciferase to β-Gal activities (denoted as relative activity). (C) HBP1 inhibits LiCl-activated gene expression. HEK293T cells were transfected with 1 µg of TOPFLASH, 2 µg of RSV–β-Gal, and 3, 6 or 12 µg of pEFBOS-HBP1 (indicated by ramp). Cells were treated with 15 mM LiCl for 12 h. One microgram of FOPFLASH was also transfected as a negative control. Cells were then harvested at 48 h after transfection. The results are normalized for transfection efficiency and are expressed as a ratio of luciferase to β-Gal activities. (D) HBP1 inhibits β-catenin activation through LEF/TCF DNA binding sites. HEK293T cells were transfected with 2 µg of RSV–β-Gal, 1 µg of TOPFLASH or 1 µg of FOPFLASH as indicated, 2 µg of β-catenin and 7.5 µg of pEFBOS HBP1 as indicated. Cells were harvested 48 h after transfection, and luciferase and β-Gal activity were measured. The results are normalized for transfection efficiency and are expressed as a relative ratio of luciferase to β-Gal activities (denoted as relative activity).

Candidate Homo sapiens genes, from OCR of the figure and alias matching: AXIN1, FZD2, APC, WNT2, CTNNB1, WNT4, FZD10, WNT3, WNT16, WNT3A, WNT5B, WNT1, FZD7, AXIN2, WNT2B, FZD5, GSK3A, FZD6, WNT8B, FZD4, WNT9A, GSK3B, FZD1, WNT10A, FZD8, WNT5A, WNT8A, WNT11, WNT6, FZD9, FZD3, WNT9B, WNT7A, WNT7B, WNT10B
